Reaction: L-alanine [side 1] + Na(+) [side 1] + trans-4-hydroxy-L-proline [side 2] = L-alanine [side 2] + Na(+) [side 2] + trans-4-hydroxy-L-proline [side 1]
Mass and charge balanced. Transport between compartments.

The same reaction in each source database:
- BiGG: L-Alanine [cytosol] + Sodium [cytosol] + Trans 4 Hydroxy L proline C5H9NO3 [extracellular] = L-Alanine [extracellular] + Sodium [extracellular] + Trans 4 Hydroxy L proline C5H9NO3 [cytosol]
- VMH: Sodium [extracellular] + L-alanine [extracellular] + trans-4-hydroxy-L-proline [cytosol] => Sodium [cytosol] + L-alanine [cytosol] + trans-4-hydroxy-L-proline [extracellular]

Names: Exit of hydroxy-proline across the basolateral surface of enterocytes

Source identifiers: BiGG 4HPROLTASCT1, VMH 4HPROLTASCT1
MetaNetX MNXR95021
